Unbreak My Heart: Targeting Mitochondrial Autophagy in Diabetic Cardiomyopathy
Unbreak My Heart: Targeting Mitochondrial Autophagy in Diabetic Cardiomyopathy. Dieter A. Kubli, et al. Antioxid Redox Signal. 2015 Jun 10;22(17):1527-1544. PMC4449713, F7

The polyol pathway contributes to cardiomyocyte damage in diabetes. Hyperglycemia stimulates flux through the polyol pathway, comprising aldose reductase and sorbitol dehydrogenase. Metabolic conversion of glucose to sorbitol by aldose reductase is usually followed by further conversion of sorbitol to fructose. In diabetes, sorbitol accumulates intracellularly and is not cell permeable. Accumulation of sorbitol causes osmotic stress, and NADPH depletion results in oxidative stress and the generation of ROS, leading to cell damage.
